Interplay Between Mitochondrial Reactive Oxygen Species, Endoplasmic Reticulum Stress, and Nrf2 Signaling in Cardiometabolic Health
The Interplay Between Mitochondrial Reactive Oxygen Species, Endoplasmic Reticulum Stress, and Nrf2 Signaling in Cardiometabolic Health. Sarah Hartwick Bjorkman, et al. Antioxid Redox Signal.  August 1, 2021;35(4):252-269. PMC8262388, F6

Interplay between mtROS, ER stress, and Nrf2 signaling pathways to promote cardiometabolic health. Recent studies have demonstrated that ROS, in particular mtROS, play an important role in mediating signaling to the nucleus to activate adaptive/prosurvival pathways in the cell. In this review, we focused on the role of mtROS in inducing the Nrf2 signaling pathway and the interplay between mitochondrial stress and ER stress to activate the UPR and particularly the PERK arm of the UPR, which forms a nexus between the integrated stress response effector ATF4 and Nrf2 signaling. Activation of these different stress response pathways provides cardiometabolic protection in at least two ways: (i) at the cellular level by attenuating oxidative stress and ER stress and improving mitochondrial function to promote cell survival and (ii) at the organismal level by leading to secretion of endocrine factors such as FGF21 and GDF15 to improve systemic and cardiovascular metabolic fitness. FGF21, fibroblast growth factor 21; GDF15, growth and differentiation factor 15.

Candidate Homo sapiens genes, from OCR of the figure and alias matching: ATF4, GDF15, FGF21
